BCDIN3D-AS1 (Homo sapiens): relations recorded in Comparative Toxicogenomics Database

BCDIN3D-AS1 is affected by 2,2',5,5'-tetrachlorobiphenyl [PMID 36804509]; acrylamide [PMID 32763439]; aflatoxin B1 [PMID 27153756]; sodium arsenite [PMID 34032870]; sunitinib [PMID 31533062].